Reaction: H(+) + 17alpha-hydroxypregnenolone + O2 + NADPH = 17alpha,21-dihydroxypregnenolone + NADP(+) + H2O
Mass and charge balanced.
Compounds:
- H(+) (MNXM1; mnx:PROTON), H, charge 1, SMILES [H+]
- 17alpha-hydroxypregnenolone (MNXM730460; chebi:28750), C21H32O3, charge 0, SMILES CC(=O)[C@@]1(O)CC[C@H]2[C@@H]3CC=C4C[C@@H](O)CC[C@]4(C)[C@H]3CC[C@@]21C
- O2 (MNXM735438; chebi:15379), O2, charge 0, SMILES O=O
- NADPH (MNXM738702; chebi:57783), C21H26N7O17P3, charge -4, SMILES NC(=O)C1=CN([C@@H]2O[C@H](COP(=O)([O-])OP(=O)([O-])OC[C@H]3O[C@@H](N4C=NC5=C4N=CN=C5N)[C@H](OP(=O)([O-])[O-])[C@@H]3O)[C@@H](O)[C@H]2O)C=CC1
- 17alpha,21-dihydroxypregnenolone (MNXM3796; chebi:27832), C21H32O4, charge 0, SMILES C[C@]12CC[C@H](O)CC1=CC[C@@H]1[C@@H]2CC[C@@]2(C)[C@H]1CC[C@]2(O)C(=O)CO
- NADP(+) (MNXM5; chebi:58349), C21H25N7O17P3, charge -3, SMILES NC(=O)C1=CC=C[N+]([C@@H]2O[C@H](COP(=O)([O-])OP(=O)([O-])OC[C@H]3O[C@@H](N4C=NC5=C4N=CN=C5N)[C@H](OP(=O)([O-])[O-])[C@@H]3O)[C@@H](O)[C@H]2O)=C1
- H2O (WATER; mnx:WATER), H2O, charge 0, SMILES [H]O[H]

The same reaction in each source database:
- BiGG: H2O H2O + Nicotinamide adenine dinucleotide phosphate + 17Alpha,21-Dihydroxypregnenolone = H+ + Nicotinamide adenine dinucleotide phosphate - reduced + O2 O2 + 17alpha-Hydroxypregnenolone
- ModelSEED: NADPH + O2 + H+ + 17alpha-Hydroxypregnenolone = H2O + NADP + 17alpha,21-Dihydroxypregnenolone
- VMH: O2 + h + Nicotinamide adenine dinucleotide phosphate - reduced + 17alpha-hydroxypregnenolone => Water + Nicotinamide adenine dinucleotide phosphate + 17Alpha,21-Dihydroxypregnenolone

Names: 17Alpha-Hydroxypregnenolone, Hydrogen-Donor:Oxygen Oxidoreductase (21-Hydroxylating); 17alpha-Hydroxypregnenolone,hydrogen-donor:oxygen oxidoreductase (21-hydroxylating); (21-hydroxylating); 17alpha-Hydroxypregnenolone,hydrogen-donor:oxygen oxidoreductase; R04675
EC numbers: 1.14.99.10 (Transferred entry: 1.14.14.16)
Source identifiers: BiGG HMR_1948, ModelSEED rxn03196, VMH HMR_1948
MetaNetX MNXR148897
